Retreg3 (MGI:MGI:1915248)
GO-CAM causal activity model. Organism: Mus musculus.

Annotated activities:
- Retreg3 has endoplasmic reticulum-autophagosome adaptor activity [mutant phenotype: PMID 34338405]
- Retreg3 acts causally upstream of or within collagen catabolic process [mutant phenotype: PMID 34338405]
- Retreg3 acts causally upstream of or within endoplasmic reticulum organization [mutant phenotype: PMID 34338405]
- Retreg3 acts causally upstream of or within reticulophagy [direct assay: PMID 34338405]
- Retreg3 has protein binding; input Canx [physical interaction: PMID 34338405]
Other statements:
- Retreg3 (located in endoplasmic reticulum) [direct assay: PMID 34338405]
- Retreg3 (part of protein-containing complex) [sequence orthology: PMID 28246125]